MNXR117797: carbon monoxide dehydrogenase complex

Reaction: H2 (MNXM1108018) + CO2 (MNXM13) = CO (MNXM726637) + H2O (WATER)
Mass and charge balanced.
Compounds:
- H2 (MNXM1108018; chebi:18276), H2, charge 0, SMILES [H][H]
- CO2 (MNXM13; chebi:16526), CO2, charge 0, SMILES O=C=O
- CO (MNXM726637; chebi:17245), CO, charge 0, SMILES [C-]#[O+]
- H2O (WATER; mnx:WATER), H2O, charge 0, SMILES [H]O[H]

The same reaction in each source database:
- BiGG CMH2: CO2 CO2 + Hydrogen = H2O H2O + Carbon monoxide
- MetaCyc RXN-12907 (carbon monoxide dehydrogenase complex): carbon monoxide + H2O <=> CO2 + H2
